Pathway figure: TGFB/Smad classic pathway
Paper: Molecular mechanisms involved in podocyte EMT and concomitant diabetic kidney diseases: an update. Qidi Ying, et al. Ren Fail. 2017;39(1):474-483. PMC6014344, Figure 3
Candidate Homo sapiens genes, from OCR of the figure and alias matching: SMAD3, SMAD4, SMAD2, SMAD5, TGFB3, IL10, SMAD7, SMURF2, SKIL, SMAD1, SMAD6, TGFBR1, SMAD9, TGFB2, SKI, TGFBR2, TGFB1

Caption: TGF-β/Smad classic pathway. Activated TGF-β first integrates TGF-β receptor type II (TβRII) and TGF-β receptor type I (TβRI) to form ligand receptor complex. This association results in the downstream phosphorylation and activation of Smad2 and Smad3. Phosphorylated Smad2/3 combines with Smad4 to form a Smad complex in cytoplasmic domain and gets nuclear translocation. After translocated into nucleus, the adjusted Smad complex is integrated with EMT-related Smad binding element in gene promoter region to play regulatory roles. Simultaneously, activated TGF-β can also upregulates Smad ubiquitination regulatory factor-2 (Smurf2), an ubiquitin ligase which can degrade TGF-β pathway inhibitors like Smad7, SnoN, Ski, and TGIF. Through this two aspects, activated TGF-β can lead to podocyte EMT independently.
